NPFF
Type: protein
Organism: Homo sapiens
Identifier: O15130
Protein name: Pro-FMRFamide-related neuropeptide FF

Targets:
1. NPFF up-regulates NPFFR1 by binding. PMID 11024015
2. NPFF up-regulates NPFFR2 by binding. PMID 11024015